Pathway figure: Model for multiple pathways of DSF perception and signal transduction in Xanthomonas campestris
Paper: The PAS domain‐containing histidine kinase RpfS is a second sensor for the diffusible signal factor of Xanthomonas campestris. Shi‐Qi An, et al. Mol Microbiol. 2014 May;92(3):586-597. PMC4159695, F6

Caption: Model for multiple pathways of DSF perception and signal transduction in Xanthomonas campestris. DSF perception and signal transduction involving the sensor RpfC and response regulator RpfG act to co‐ordinately regulate the expression of a sub‐set of genes that include engXCA, prtA and manA, which encode extracellular enzymes. DSF and RpfC also regulate expression of a number of genes including XC_1766 (encoding a transcriptional regulator) independently of RpfG, suggesting further signalling outputs from RpfC. The second DSF‐dependent sensor RpfS (XC_2579) regulates genes including XC_0107 (encoding a hypothetical protein) in a pathway that is independent of RpfC and RpfG. Not depicted in the current model is the sub‐set of genes co‐regulated by RpfC and RpfS (XC_2579). How these genes are directly regulated is currently under investigation.
